Curated chemical-gene interactions, Comparative Toxicogenomics Database (part 37 of 37)
Organism: Rattus norvegicus

- the compound affects urea metabolic process, in Serum (PMID 39722417)
- [the compound affects urea metabolic process] which results in increased abundance of Urea, in Serum (PMID 39722417)
- the compound results in increased uterine epithelium development, in Uterus (PMID 27473340)
- the compound affects uterine gland development, in Uterus, Exocrine Glands (PMID 26898831)
- the compound results in increased uterine gland development, in Uterus (PMID 27473340)
- the compound results in decreased uterine smooth muscle contraction, in Uterus, Cells (PMID 23664861)
- astragaloside A inhibits the reaction [the compound results in increased vacuole organization], in Prefrontal Cortex, Cytoplasm (PMID 34434659)
- astragaloside A inhibits the reaction [the compound results in increased vacuole organization], in Dentate Gyrus, Cytoplasm (PMID 34434659)
- astragaloside A inhibits the reaction [the compound results in increased vacuole organization], in Corpus Striatum, Cytoplasm (PMID 34434659)
- the compound results in increased vacuole organization, in Vagina (PMID 25448896)
- the compound results in increased vacuole organization, in Prefrontal Cortex, Cytoplasm (PMID 34434659)
- the compound results in increased vacuole organization, in Dentate Gyrus, Cytoplasm (PMID 34434659)
- the compound results in increased vacuole organization, in Corpus Striatum, Cytoplasm (PMID 34434659)
- Saponins inhibits the reaction [the compound results in increased vacuole organization], in Prefrontal Cortex, Cytoplasm (PMID 34434659)
- Saponins inhibits the reaction [the compound results in increased vacuole organization], in Dentate Gyrus, Cytoplasm (PMID 34434659)
- Saponins inhibits the reaction [the compound results in increased vacuole organization], in Corpus Striatum, Cytoplasm (PMID 34434659)
- the compound results in decreased visual learning, in Brain (PMID 32629208)
- the compound affects zinc ion homeostasis, in Lung (PMID 33645299)
- the compound affects zinc ion homeostasis, in Liver (PMID 32394729)
- [the compound affects zinc ion homeostasis] which results in decreased abundance of Zinc, in Lung (PMID 33645299)
- [the compound affects zinc ion homeostasis] which results in decreased abundance of Zinc, in Liver (PMID 32394729)

Compound: bisphenol A (MeSH C006780)
